Pathway figure: Ethylene pathway and its contribution to maize growth and development
Paper: Diverse roles of ethylene in maize growth and development, and its importance in shaping plant architecture. Alejandro Aragón-Raygoza, et al. J Exp Bot. 2025 May 10;76(7). PMC12066121, F1
Candidate Homo sapiens genes, from OCR of the figure and alias matching: MAT1A, GSC, PLA2G15, ACSS2, ACCS, KLK15, CALCR, SLC31A1, CCDC174, EBF1, HBS1L, ACO2, HBEGF, PEG10

Caption: Ethylene pathway and its contribution to maize growth and development. (A) Schematic representation of known key proteins involved in ethylene biosynthesis, signaling, and response. Ethylene production is mediated by three consecutive enzymes (in purple). Ethylene receptors (in magenta) perceive the hormone at the ER and are functional as dimers. Also, monovalent copper and its transporter RAN1 (in gray) are essential for proper signal perception and three-dimensional conformation of receptors. Ethylene receptors are active in the absence of the hormone and negatively regulate the response by directly interacting with CTR1 (in pink), a Raf-like kinase. CTR1 is a mobile protein that moves in the cytosol to deactivate the signaling pathway by inhibiting EIN2 (in pink), a transmembrane protein also in the ER; by these means, the receptors and CTR1 repress ethylene response. Ethylene binding to the receptors deactivates them, leading to the inactivation of CTR1. This releases the CTR1-mediated inhibition of EIN2 and activates it. When EIN2 is in its active state, the C-terminal part of the protein is autocleaved and released. The EIN2 C-terminal part moves to the nucleus to indirectly stabilize EIN3/EIL1 (in pink). In their active state, the transcription factors EIN3/EIL1 regulate myriad genes, including ERF encoding transcription factor genes and other downstream targets (in orange). Negative regulators of ethylene response are also activated by EIN3/EIL1, such as EBF, ARGOS, and RTE genes (in yellow). Those proteins not shown in bold are deactivated in the presence of ethylene. (B) Genetic basis of ethylene in maize development and growth (see text for details). Ethylene biosynthesis genes ZmACS2/3/6/7 and ZmACO2 control ethylene levels and play significant roles in vegetative and inflorescence development, yield, heterosis, and root architecture. Negative regulators of ethylene signaling ZAR1, ARGOS8, and RTL2/4 function in overall biomass, and seedling and adult root architecture. EIN2, a positive regulator of ethylene signaling, regulates root angle in maize seedlings. KO, knockout; OE, overexpression; DTA, days to anthesis; DTS, days to silking
